AP20187
Mus musculus, Comparative Toxicogenomics Database, MeSH C463061

AP20187 results in increased activity of protein mutant form:
- Fgfr1 (PMID 12654294)

AP20187 results in decreased activity of protein:
- Stat5b (PMID 30114225)
